Chrysosplenol C (cpd06921) in ModelSEED biochemistry

formula C18H16O8, charge 0, mass 360.0; SMILES COc1cc(-c2oc3cc(OC)c(O)c(O)c3c(=O)c2OC)ccc1O; InChIKey QQBSPLCHDUCBNM-UHFFFAOYSA-N

Synonyms: 3, 7, 3'-O-trimethylquercetagetin; 3,7,3'-tri-methylquercetagetin; 3,7,3'-trimethylquercetagetin; Quercetagetin 3,7,3'-trimethyl ether

KEGG C10031; MetaCyc CPD-10520

Formed in:
- S-Adenosyl-L-methionine + 3',4',5,6-Tetrahydroxy-3,7-dimethoxyflavone <=> S-Adenosyl-homocysteine + H+ + Chrysosplenol C (rxn25854)
Consumed in:
- S-Adenosyl-L-methionine + Chrysosplenol C <=> S-Adenosyl-homocysteine + H+ + Chrysosplenetin (rxn25855)